Ortholog: salmonella plasmid virulence protein A
KEGG ortholog K19556
Symbol: spvA
